# COL4A5
Organism: Homo sapiens
Protein name: Collagen alpha-5(IV) chain

Ligands in cell-cell communication lists:
1. VWF (von Willebrand factor): listed by Cellinker (via LIANA)